cwlJ
Bacillus subtilis 168, DBTBS 4.1

Genes
Genes Synonyms Direction Genome position Function COG ID
cwlJ ycbQ + 282469..282897 COG3773M

Operon evidence: Northern blotting (0.47 kb)
Reference: Ishikawa S, et al. (1998), BSORF

Promoters

Binding factor Regulation Location Absolute position Binding seq.(cis-element) Experimental evidence
SigE Promoter -37:+12 282409..282457 TCCGTCATCACTTCTGAAGTAATGAAATATGATGAAAAGAGATCAAGGG Ishikawa S, et al. (1998): PE NB RG DB

Terminator

Terminator sequence Absolute position Position from stop codon Free energy [kcal/mol] Downstream of
CAGGACACCGTTCAAATTGAACGGTGTTTTTCTTTGAAAAG
     >>>>>>>>>   <<<<<<<<<
282906..282926
9..29
-15.1
cwlJ
